Paper: PMC12931583
Pathway figure: Mononuclear Molybdenum and Tungsten Phosphine Complexes for Catalytic Ammonia Synthesis: Development of the pentaPod Concept
